Mmp13: innate immunity interactions
Curated in InnateDB. Organism: Mus musculus.

- Mmp13 interacts with Fos (physical association; Mmp13 dna). chromatin immunoprecipitation assays, macrophage, PMID 19299558
- Mmp13 interacts with Jun (physical association; Mmp13 dna). chromatin immunoprecipitation assays, macrophage, PMID 19299558
- Mmp13 interacts with Ncor1 (physical association; Mmp13 dna). chromatin immunoprecipitation assays, macrophage, PMID 19299558